Reaction: a [methyl-Co(III) methoxylated-aromatic-compound-specific corrinoid protein] (MNXM1561000) + a phenol (MNXM743990) = a [Co(I) methoxylated-aromatic-compound-specific corrinoid protein] (MNXM1562799) + a methoxylated aromatic compound (MNXM1562988) + H(+) (MNXM1)
Mass and charge balanced.
Compounds:
- a [methyl-Co(III) methoxylated-aromatic-compound-specific corrinoid protein] (MNXM1561000; metacycM:Methyl-MtoC-Proteins), C55H82CoN14O9*2, charge 1, SMILES [*]N[C@@H](CC1=CNC=[N+]1[Co-3]123(C)N4C5=C(C)C6=[N+]1C(=CC1=[N+]2C(=C(C)C2=[N+]3[C@@](C)([C@H]4[C@H](CC(N)=O)[C@@]5(C)CCC(=O)NC[C@@H](C)O)[C@@](C)(CC(N)=O)[C@@H]2CCC(N)=O)[C@@](C)(CC(N)=O)[C@@H]1CCC(N)=O)C(C)(C)[C@@H]6CCC(N)=O)C([*])=O
- a phenol (MNXM743990; metacycM:Phenols), C6HO*5, charge 0, SMILES [*]C1=C([*])C([*])=C(O)C([*])=C1[*]
- a [Co(I) methoxylated-aromatic-compound-specific corrinoid protein] (MNXM1562799; metacycM:Co1-MtoC-Proteins), C54H79CoN14O9*2, charge 0, SMILES [*]N[C@@H](CC1=CNC=[N+]1[Co-4]123N4C5=C(C)C6=[N+]1C(=CC1=[N+]2C(=C(C)C2=[N+]3[C@@](C)([C@H]4[C@H](CC(N)=O)[C@@]5(C)CCC(=O)NC[C@@H](C)O)[C@@](C)(CC(N)=O)[C@@H]2CCC(N)=O)[C@@](C)(CC(N)=O)[C@@H]1CCC(N)=O)C(C)(C)[C@@H]6CCC(N)=O)C([*])=O
- a methoxylated aromatic compound (MNXM1562988; metacycM:Methoxybenzenes), C7H3O*5, charge 0, SMILES [*]C1=C([*])C([*])=C(OC)C([*])=C1[*]
- H(+) (MNXM1; mnx:PROTON), H, charge 1, SMILES [H+]

The same reaction in each source database:
- MetaCyc: a methoxylated aromatic compound + a [Co(I) methoxylated-aromatic-compound-specific corrinoid protein] + H+ => a phenol + a [methyl-Co(III) methoxylated-aromatic-compound-specific corrinoid protein]

Names: methoxylated aromatic compound--corrinoid protein Co-methyltransferase
EC numbers: 2.1.1.382 (methoxylated aromatic compound--corrinoid protein Co-methyltransferase)
Source identifiers: MetaCyc RXN-22559
MetaNetX MNXR199384
